Organism: Mus musculus

Ligands in cell-cell communication lists:
- Cntn2 (Contactin-2): listed by Cain 2020, ConnectomeDB2025, LIANA mouse consensus, NicheNet v1, OmniPath ligrecextra, Skelly 2018; inferred from the human pair; predicted; PMID 12139915, 1720120, 8641271
- Bcan (Brevican core protein): listed by Cain 2020, LIANA mouse consensus, OmniPath ligrecextra, Skelly 2018; PMID 32196115
- Cntn1 (Contactin-1): listed by CellChatDB v2, LIANA mouse consensus, NicheNet v1, OmniPath ligrecextra; CNTN signalling; cell-cell contact; KEGG: mmu04514; stimulation; PMID 32589946, 35922511
- Nfasc (Neurofascin): listed by ConnectomeDB2025, NicheNet v1; inferred from the human pair; predicted; PMID 8922386, 9321706
- Sema6d (Semaphorin-6D): listed by CellTalkDB, ConnectomeDB2025; PMID 22632726
- Adam10 (Disintegrin and metalloproteinase domain-containing protein 10): listed by LIANA mouse consensus
- App (Amyloid-beta precursor protein): listed by NicheNet v1; predicted
- Ncan (Neurocan core protein): listed by ConnectomeDB2025; inferred from the human pair; PMID 7513709
- Sema6c (Semaphorin-6C): listed by ConnectomeDB2025; PMID 22632726

Receptor: Nrcam
Protein name: Neuronal cell adhesion molecule